# anal carcinoma

Organism: Homo sapiens
Source: PhosphoSitePlus disease-associated sites

Proteins with increased modification (1):
- CASP8 (caspase 8): T273-p increased (overall survival (OS) was superior for tumors showing a high pT273 caspase-8 signal); T273-p increased (elevated levels of Plk3 and pT273 caspase-8  are correlated with favorable clinical outcome with  mitomycin C-based chemoradiotherapy (CRT)); PMID 27325299, 27462786
